Olfr19 (MGI:MGI:109316)
Organism: Mus musculus
Type: Gene Ontology causal activity model

Annotated activities:
- Or7a40 acts causally upstream of or within sensory perception of smell [sequence alignment: PMID 14611657]
- Or7a40 acts causally upstream of or within G protein-coupled receptor signaling pathway [sequence alignment: PMID 14611657]
- Or7a40 has olfactory receptor activity [sequence alignment: PMID 14611657]
Other statements:
- Or7a40 (located in membrane) [sequence alignment: PMID 14611657]